Morindaparvin A
KEGG compound C10374
Also called: 1,2-Methylenedioxyanthraquinone

Properties:
* Formula: C15H8O4
* Exact mass: 252.0423
* Mol weight: 252.22

Classification:
* Lipids > PK  Polyketides > PK13 Aromatic polyketides > PK1304 Anthracenes and phenanthrenes
* Phytochemical compounds > Polyketides > Anthraquinones > Anthraquinone type

Cross-references:
* CAS: 41621-32-3
* PubChem: 12560
* KNApSAcK: C00002843
* NIKKAJI: J175.452A
